MNXR157278: MNXR87732

Reaction: CoA-cholest-4-en-3-one C8 side chain + FAD = CoA-24-ene-cholest-4-en-3-one C8 side chain + FADH2
Not balanced or not checked.
Compounds:
- CoA-cholest-4-en-3-one C8 side chain (MNXM1092703; biggM:cholc8coa)
- FAD (MNXM1364149; chebi:57692), C27H33N9O15P2, charge 0, SMILES CC1=CC2=C(C=C1C)N(C[C@H](O)[C@H](O)[C@H](O)COP(=O)(O)OP(=O)(O)OC[C@H]1O[C@@H](N3C=NC4=C3N=CN=C4N)[C@H](O)[C@@H]1O)C1=NC(=O)NC(=O)C1=N2
- CoA-24-ene-cholest-4-en-3-one C8 side chain (MNXM1092706; biggM:cholenec8coa)
- FADH2 (MNXM1105762; chebi:58307), C27H33N9O15P2, charge -2, SMILES CC1=CC2=C(C=C1C)N(C[C@H](O)[C@H](O)[C@H](O)COP(=O)([O-])OP(=O)([O-])OC[C@H]1O[C@@H](N3C=NC4=C3N=CN=C4N)[C@H](O)[C@@H]1O)C1=C(N2)C(=O)NC(=O)N1

The same reaction in each source database:
- BiGG FADE281 (MNXR87732): Flavin adenine dinucleotide reduced + CoA-24-ene-cholest-4-en-3-one C8 side chain = Flavin adenine dinucleotide oxidized + CoA-cholest-4-en-3-one C8 side chain
